MNXR199167: reaction in the MetaNetX namespace

Reaction: alphitonin (MNXM102616) + 2 H2O (WATER) = CO2 (MNXM13) + 1,3,5-trihydroxybenzene (MNXM1769) + 3,4-dihydroxyphenylacetate (MNXM645)
Not balanced or not checked.

The same reaction in each source database:
- KEGG R13085: Alphitonin + 2 H2O <=> 3,4-Dihydroxyphenylacetate + Phloroglucinol + CO2 + 2 H+
